n-dodecane
Homo sapiens, Comparative Toxicogenomics Database, MeSH C007548

Interactions in context:
- n-dodecane results in increased expression of and results in increased secretion of CXCL8 protein (PMID 19720135)
- n-dodecane results in increased expression of and results in increased secretion of IL1A protein (PMID 19720135)
- n-dodecane results in increased expression of and results in increased secretion of IL6 protein (PMID 19720135)
